microRNA: hsa-miR-6744-5p
Species: Homo sapiens
Database: miRTarBase
Content: experimentally tested microRNA to target interactions; genes are those of the organism named

Weak evidence from HITS-CLIP, PMID 23313552 (4):
- DNAL1 (dynein axonemal light chain 1)
- LINC00598 (long independently transcribed non-coding RNA 598)
- SUGP1 (SURP and G-patch domain containing 1)
- ZNF7 (zinc finger protein 7)

Weak evidence from HITS-CLIP, PMID 23824327 (4):
FUS, SLC1A1, CAPN6, RAPGEF1

Weak evidence from HITS-CLIP, PMID 24906430 (1):
- FAM241A (family with sequence similarity 241 member A)

Weak evidence from HITS-CLIP, PMID 27418678 (4):
- NKAIN1 (sodium/potassium transporting ATPase interacting 1)
- NMNAT2 (nicotinamide nucleotide adenylyltransferase 2)
- SLC44A4 (solute carrier family 44 member 4)
- ST18 (ST18 C2H2C-type zinc finger transcription factor)

Weak evidence from PAR-CLIP, PMID 20371350 (8):
FRS2, LCOR, DNAJC24, PLXNA4, HIPK1, CRKL, FAM120B, SLC30A1

Weak evidence from PAR-CLIP, PMID 21572407 (5):
- LIN52 (lin-52 DREAM MuvB core complex component)
- UTP6 (UTP6 small subunit processome component)
- CCND2 (cyclin D2)
- EPHA4 (EPH receptor A4)
- ITGA2 (integrin subunit alpha 2)

Weak evidence from PAR-CLIP, PMID 22012620 (5):
ALG10B, GPR137C, SENP3, TNFSF14, ZNF333

Weak evidence from PAR-CLIP, PMID 22100165 (3):
POFUT1 AIRIM GAS7

Weak evidence from PAR-CLIP, PMID 23446348 (2):
ITPK1 PCBP2

Weak evidence from PAR-CLIP, PMID 23592263 (13):
CDC25B, CHTF8, CKS2, CPS1, MEIS3P1, MNT, MRPL18, MRPL9, PLXND1, RNF168, SLC71A2, VPS28, YBX1

Weak evidence from PAR-CLIP, PMID 24398324 (2):
LITAF, SRRT

Weak evidence from PAR-CLIP, PMID 26701625 (11):
HDGF, FOXP4, ING4, BLTP2, EEIG1, RNF187, APOBEC3C, PXN, NIPA2, LINC03040, TPI1

Weak evidence from PAR-CLIP, PMID 27292025 (6):
- ITGA3 (integrin subunit alpha 3)
- SLC10A6 (solute carrier family 10 member 6)
- HTR5A-AS1 (HTR5A antisense RNA 1)
- YWHAZ (tyrosine 3-monooxygenase/tryptophan 5-monooxygenase activation protein zeta)
- YWHAB (tyrosine 3-monooxygenase/tryptophan 5-monooxygenase activation protein beta)
- SPON2 (spondin 2)
